Quercetin on cancer cell growth and proliferation
Herbal drug‑based nanotherapy for hepatocellular carcinoma: Quercetin‑contained nanocarrier as a multipurpose therapeutic agent against hepatocellular carcinoma (Review). Tserendolgor Batsukh, et al. Biomed Rep. 2025 Feb;22(2). PMC11668132, F1

Effects of quercetin on cancer cell growth and proliferation. (A) Quercetin-triggered cell cycle arrest. Cell cycle is downregulated by quercetin-related mechanisms at the all stages. Cyclin B, a mitotic cyclin, is complexed with CDK1 to regulate the cell growth and mitosis progression (transition stage of G2 to M). In the cell cycle, cyclin D is also known as a key regulator in transition stage of M to G1 phase and is complexed with CDK4/6 to regulate the cell cycle. CDK2, a serine/threonine protein kinase, plays a crucial role in the initiation of DNA synthesis in the transition stage of G1/S. CDK2 also has a role in the transition stage of S/G2 in which it forms a complex of cyclin A/CDK2 to phosphorylate CDC6 and E2F1 and then triggers the S/G2 phase transition. These functional proteins, including CDK1, CDK2, cyclin B and cyclin D, are suppressed in quercetin-exposed tumor cells. (B) Quercetin-triggered downregulation of Wnt/β-catenin signaling pathway. Wnt protein binds Fz family receptor in the signaling pathway and then it disrupts the function of destruction complex to inactivate the GSK3. This mechanism allows the β-catenin to localize in nucleus for activation of TCF/LEF transcription factors. In the Wnt/β-catenin signaling pathway, quercetin inhibits the nuclear translocation of the β-catenin. (C) Quercetin-triggered suppression of JAK/STAT and PI3K/AKT pathway. In the signaling pathway of JAK/STAT, a cytokine activates its receptor to trigger the cascade phosphorylation of its proteins (JAK and STAT proteins), which plays a crucial role for activating the transcription process-related genes. In the signaling pathway, the quercetin may suppress the phosphorylation of STAT by JAKs. As for PI3K/AKT pathway, it is triggered by EGF and the catalytic domain of EGFR kinases and then all protein kinases such as PI3K, AKT and mTOR are phosphorylated to regulate the cell growth and proliferation. This signaling pathway is also suppressed through quercetin-exposed mechanisms. (D) Quercetin-triggered induction of ATM and MAPK pathway. ATM signaling pathway can be induced by EGFR and Mre11 complex and it activates p53 protein for DNA reparation and cell apoptosis. As for the MAPK pathway, MEK and RAF are induced by quercetin to activate the JNK, p38 and ERK in the signaling pathway for apoptosis induction and proliferation suppression. CDK, cyclin-dependent kinase; CDC6, phosphorylate cell division cycle 6; E2F1, early region 2 binding factor 1; Fz, frizzled; GSK3, glycogen synthase kinase 3; TCF/LEF, T cell factor/lymphoid enhancing factor; JAK/STAT, Janus kinases/signal transducer and activator of transcription; EGF, epidermal growth factor; ATM, ataxia telangiectasia mutated kinase; Mre11, mitotic recombination 11; MEK, mitogen-activated protein kinase kinase; RAF, rapidly accelerated fibrosarcoma; p38, protein 38; CK1α, casein kinase 1α; APC, adenomatous polyposis coli

Text mining of the figure suggests these Homo sapiens genes: APC, EGFR, ATM
